A compound

Properties
* Formula: C32H38N2O8
* Exact mass: 578.2628
* Mol weight: 578.6527

Classification
* Phytochemical compounds > Alkaloids > Alkaloids derived from tryptophan and anthranilic acid > Indole alkaloids

Name of this compound: Deserpidine
KEGG compound C06541

Comment
* Same as: D08194

Cross-references
* CAS: 131-01-1
* PubChem: 8771
* ChEBI: 27478
* KNApSAcK: C00001712
* 3DMET: B02064
* NIKKAJI: J10.010B
